Pathway: glycogen biosynthesis
Organism: Chlorobium chlorochromatii (strain CaD3)

Class: Glycan biosynthesis

Member: Glycogen synthase, gene glgA (Cag_1808), UniProt Q3APL6, EC 2.4.1.21
  [(1->4)-alpha-D-glucosyl](n) + ADP-alpha-D-glucose = [(1->4)-alpha-D-glucosyl](n+1) + ADP + H(+) [RHEA:18189]
  Function: Synthesizes alpha-1,4-glucan chains using ADP-glucose.
  Evidence for the pathway: by sequence model
